Kinetic measurements of one enzymatic reaction
Homo sapiens: 15-hydroxyprostaglandin dehydrogenase (NAD+) (EC 1.1.1.141).
  forward direction; rate law Michaelis-Menten; recombinant; pH 7.5, 37 °C; Km(Prostaglandin E2) 6.3e-06 ± 9.3e-07 M, kcat/Km(Prostaglandin E2) 8.903 l g^-1 s^-1, concentration(unknown compound) 0.005 to 0.01 mg/ml
  forward direction; rate law Michaelis-Menten; recombinant; pH 7.5, 37 °C; concentration(Prostaglandin E2) 4e-06 to 2.1e-05 M, kcat 50 ± 6 s^-1, concentration(unknown compound) 0.01 mg/ml, concentration(NAD+) 0.00025 M, Km(Prostaglandin E2) 3.4e-06 M, kcat/Km(Prostaglandin E2) 1.5e+07 M^-1 s^-1
  forward direction; rate law Michaelis-Menten; recombinant; pH 7.5, 37 °C; kcat 47 ± 4 s^-1, concentration(NAD+) 2.5e-05 to 0.00025 M, kcat/Km(NAD+) 1.2e+06 M^-1 s^-1, Km(NAD+) 3.8e-05 ± 4e-06 M, concentration(Prostaglandin E2) 2.1e-05 M, concentration(unknown compound) 0.01 mg/ml

Reaction: Prostaglandin E2 + NAD+ <-> NADH + (5Z,13E)-11alpha-Hydroxy-9,15-dioxoprost-13-enoate (SABIO-RK)